Pathway: selenocysteinyl-tRNA(Sec) biosynthesis
Organism: Beutenbergia cavernae (strain ATCC BAA-8 / DSM 12333 / CCUG 43141 / JCM 11478 / NBRC 16432 / NCIMB 13614 / HKI 0122)

Class: Aminoacyl-tRNA biosynthesis

Sub-pathway: L-seryl-tRNA(Sec) from L-serine and tRNA(Sec)
Step 1 of 1: Serine--tRNA ligase, gene serS (Bcav_0379), UniProt C5BWI5, EC 6.1.1.11
  tRNA(Ser) + L-serine + ATP = L-seryl-tRNA(Ser) + AMP + diphosphate + H(+) [RHEA:12292]
  tRNA(Sec) + L-serine + ATP = L-seryl-tRNA(Sec) + AMP + diphosphate + H(+) [RHEA:42580]
  Location: Cytoplasm
  Evidence for the pathway: by sequence model
